An enzyme

Reaction
UDP-alpha-D-galactose + beta-D-galactosyl-(1->4)-beta-D-glucosyl-(1<->1)-ceramide = UDP + alpha-D-galactosyl-(1->4)-beta-D-galactosyl-(1->4)-beta-D-glucosyl-(1<->1)-ceramide

Reactions in KEGG
UDP-D-galactose + Lactosylceramide <=> UDP + Globotriaosylceramide (R05960)
UDP-D-galactose + Paragloboside <=> UDP + IV4Gala-nLc4-Cer (R11375)
UDP-D-galactose + Globoside <=> UDP + IV4-alpha-Gal-Gb4Cer (R11376)
UDP-D-galactose + NORint <=> UDP + NOR2 antigen (R11377)
UDP-alpha-D-galactose + Lactosylceramide <=> UDP + alpha-D-Galactosyl-(1->4)-beta-D-galactosyl-(1->4)-beta-D-glucosyl-(1<->1)-ceramide (R03486)

Substrates
UDP-alpha-D-galactose; beta-D-galactosyl-(1->4)-beta-D-glucosyl-(1<->1)-ceramide

Products
UDP; alpha-D-galactosyl-(1->4)-beta-D-galactosyl-(1->4)-beta-D-glucosyl-(1<->1)-ceramide

Pathways
Glycosphingolipid biosynthesis - lacto and neolacto series (map00601)
Glycosphingolipid biosynthesis - globo and isoglobo series (map00603)
Metabolic pathways (map01100)

The enzyme described above: lactosylceramide 4-alpha-galactosyltransferase
EC 2.4.1.228
Class: Transferases > Glycosyltransferases > Hexosyltransferases
Systematic name: UDP-alpha-D-galactose:beta-D-galactosyl-(1->4)-D-glucosyl-(1<->1)-ceramide 4II-alpha-D-galactosyltransferase
Also called: Galbeta1-4Glcbeta1-Cer alpha1,4-galactosyltransferase; globotriaosylceramide/CD77 synthase; histo-blood group Pk UDP-galactose; UDP-galactose:lactosylceramide 4II-alpha-D-galactosyltransferase; UDP-galactose:beta-D-galactosyl-(1->4)-D-glucosyl(1<->1)ceramide 4II-alpha-D-galactosyltransferase; UDP-galactose:beta-D-galactosyl-(1->4)-D-glucosyl-(1<->1)-ceramide 4II-alpha-D-galactosyltransferase

Comment
For explanation of superscript II in systematic name, see {iupac/2carb/37#372::2-carb.37}.

Orthologs
lactosylceramide 4-alpha-galactosyltransferase (A4GALT, K01988): human A4GALT; Arabidopsis AT1G61050, AT2G38150, AT2G38152, AT3G09020, AT5G01250

History
EC 2.4.1.228 created 2002

References
Bailly P et al. Identification of UDP-galactose: lactose (lactosylceramide) alpha-4 and beta-3 galactosyltransferases in human kidney. Biochem Biophys Res Commun 141:84-91 (1986) PMID:3099784
Steffensen R et al. Cloning and expression of the histo-blood group Pk UDP-galactose: Ga1beta-4G1cbeta1-cer alpha1, 4-galactosyltransferase. Molecular genetic basis of the p phenotype. J Biol Chem 275:16723-9 (2000) PMID:10747952
Kojima Y et al. Molecular cloning of globotriaosylceramide/CD77 synthase, aglycosyltransferase that initiates the synthesis of globo seriesglycosphingolipids. J Biol Chem 275:15152-6 (2000) PMID:10748143
